A compound

## Properties
- Formula: C15H24
- Exact mass: 204.1878
- Mol weight: 204.35

## Reactions
- this compound + H2O <=> (+)-Caryolan-1-ol (R09835, EC 4.2.1.138)
- trans,trans-Farnesyl diphosphate <=> this compound + Diphosphate (R09889, EC 4.2.3.89)

## Pathways
- Sesquiterpenoid and triterpenoid biosynthesis (map00909)

## Classification
- Lipids > PR  Prenol lipids > PR01 Isoprenoids > PR0103 C15 isoprenoids (sesquiterpenes) > PR010312 Caryophyllane sesquiterpenoids
- Phytochemical compounds > Terpenoids > Sesquiterpenoids (C15) > Humulenes

Name of this compound: (+)-beta-Caryophyllene
KEGG compound C19973

## Cross-references
- CAS: 10579-93-8
- PubChem: 135626439
- KNApSAcK: C00044032
